CoA catabolism in Homo sapiens
Subsystem of Swainston2016 - Reconstruction of human metabolic network (Recon 2.2) (BioModels MODEL1603150001), a genome-scale metabolic model of Homo sapiens. It holds 6 reactions and 11 genes.

- H2O + coenzyme A(4-) => phosphate + 3'-dephospho-CoA(2-) in the lysosome. lysosomal acid phosphorylase (CoA) (EC 3.1.3.2), encoded by ACP2 or ACP5 or ACP3 or ACP6. PMID 11923312, 11994049. IT. human enzymes overexpressed on E.coli, Pig Liver
- H2O + pantetheine 4'-phosphate(2-) => phosphate + pantetheine in the cytoplasm. phosphatase (pan4p) (EC 3.1.3.-), no gene assigned. PMID 11923312. IT. human enzymes overexpressed on E.coli
- H2O + pantetheine => cysteaminium + pantothenic acid in the cytoplasm. Hydrolase Class ( RXN R02973) (EC 3.5.1.92), encoded by VNN1 and VNN2 and VNN3P. PMID 10567687, 11491533. EC 3.5.1- KEGG RXN R02973 RM
- ATP(4-) + N-[(R)-pantothenoyl]-L-cysteinate <=> ADP(3-) + H+ + N-[(R)-4-phosphonatopantothenoyl]-L-cysteinate(3-) in the cytoplasm. ATP:pantothenate 4-phosphotransferase Pantothenate and CoA biosynthesis EC:2.7.1.33, encoded by PANK2 or PANK3 or PANK4 or PANK1. PMID 10625688, 13630913, 15105273, 15659606, 16040613.
- ATP(4-) + N-[(R)-pantothenoyl]-L-cysteinate <=> H+ + ADP(3-) + N-[(R)-4-phosphonatopantothenoyl]-L-cysteinate(3-) in the mitochondrion. ATP:pantothenate 4-phosphotransferase Pantothenate and CoA biosynthesis EC:2.7.1.33, encoded by PANK2 or PANK3 or PANK4 or PANK1. PMID 10625688, 13630913, 15105273, 15659606, 16040613.
- H2O + coenzyme A(4-) => phosphate + 3'-dephospho-CoA(2-) in the extracellular space. Lysosomal Acid Phosphorylase (CoA), no gene assigned.